Activation of the NMRK2 path to NAD+ synthesis as an adaptive energy sparing mechanism in the failing heart
Nicotinamide riboside preserves cardiac function in a mouse model of dilated cardiomyopathy. Nicolas Diguet, et al. Circulation. ;137(21):2256-2273. PMC6954688, F8

DCM is a form of pathological cardiac remodeling that is associated with severe energy depletion leading to HF. The energy stress sensor AMP-kinase is an adaptive signaling pathway aiming to preserve energy in the cells. The NAMPT enzyme is a major, rate-limiting step for NAD+synthesis whose energetic cost equals four ATP molecules, including one converted to AMP, for the synthesis of one NAD+. NAMPT is repressed in most forms of HF through unknown regulatory mechanism. Opposite to this repression, Nmrk2 gene is an AMPK responsive gene that is activated in several models of DCM and other forms of pathological remodeling such as the pressure-overload cardiac hypertrophy. NMR-Kinase 2 allows the synthesis of NAD+ at a lower cost of 2 ATP per molecule. Although NR content may be limited in rodent and human diet, NR can easily be provided as a nutraceutical to help the failing heart to maintain NAD+ levels.

Automatic matches of the figure's words to Homo sapiens gene names (unchecked): NAMPT, NMRK2, PPARA
Automatic matches of the figure's words to Mus musculus gene names (unchecked): Mp, Nampt, Nmrk2, Ppara, nr, oh
